MNXR95400: Acyl-(acyl carrier protein):phosphate acyltransferase (C18:0)

Reaction: Octadecanoyl-phosphate (n-C18:0) (MNXM147528) + acyl carrier protein = Octadecanoyl-ACP (n-C18:0ACP) (MNXM3075) + phosphate (MNXM9)
Not balanced or not checked.
Compounds:
- Octadecanoyl-phosphate (n-C18:0) (MNXM147528; biggM:ocdcap)
- acyl carrier protein (named as in the source reaction)
- Octadecanoyl-ACP (n-C18:0ACP) (MNXM3075; biggM:ocdcaACP), C29H55N2O8PS*, charge -1, SMILES [*]OP(=O)([O-])OCC(C)(C)C(O)C(=O)NCCC(=O)NCCSC(=O)CCCCCCCCCCCCCCCCC
- phosphate (MNXM9; chebi:43474), HO4P, charge -2, SMILES [H]OP(=O)([O-])[O-]

The same reaction in each source database:
- BiGG ACPPAT180 (Acyl-(acyl carrier protein):phosphate acyltransferase (C18:0)): Acyl carrier protein + Octadecanoyl-phosphate (n-C18:0) = H+ + Octadecanoyl-ACP (n-C18:0ACP) + Phosphate
